One subsystem of iJN1463, a genome-scale metabolic model of Pseudomonas putida KT2440: 26 reactions and 18 genes.

1. Ampicilin  transport out via proton antiport TtgABC system  cytoplasmexternal
   Ampicillin [cytosol] + H+ [periplasm] => Ampicillin [extracellular space] + H+ [cytosol]
   Genes: (ttgA and ttgB and ttgC) or (mlaF and mlaE and mlaD)

2. Ampicilin  transport out via proton antiport TtgABC system  periplasmexternal
   Ampicillin [periplasm] + H+ [periplasm] => Ampicillin [extracellular space] + H+ [cytosol]
   Genes: (ttgA and ttgB and ttgC) or (mlaF and mlaE and mlaD)

3. L-arabinose transport via proton antiport (periplasm)
   L-Arabinose [cytosol] + H+ [periplasm] => L-Arabinose [periplasm] + H+ [cytosol]
   Genes: sotB

4. Formaldehyde extrusion pump
   Formaldehyde [cytosol] + H+ [periplasm] => Formaldehyde [extracellular space] + H+ [cytosol]
   Genes: PP_3425 and mexF and oprN

5. Formaldehyde extrusion  pp
   Formaldehyde [cytosol] + H+ [periplasm] => Formaldehyde [periplasm] + H+ [cytosol]
   Genes: PP_3658 or PP_2647

6. Indole 3 acetic acid export  periplasm
   H+ [periplasm] + Indole 3 acetate [cytosol] => H+ [cytosol] + Indole 3 acetate [periplasm]
   Genes: PP_3561 or PP_0926

7. Indole transport out via proton antiport  cytosolexternal
   H+ [periplasm] + Indole [cytosol] => H+ [cytosol] + Indole [extracellular space]
   Genes: (ttgA and ttgB and ttgC) or (mlaF and mlaE and mlaD)

8. Indole transport out via proton antiport  periplasmexternal
   H+ [periplasm] + Indole [periplasm] => H+ [cytosol] + Indole [extracellular space]
   Genes: (ttgA and ttgB and ttgC) or (mlaF and mlaE and mlaD)

9. Lactose transport via proton aniport (periplasm)
   H+ [periplasm] + Lactose [cytosol] => H+ [cytosol] + Lactose [periplasm]
   Genes: sotB

10. Melibiose transport in via antiport (periplasm)
   H+ [periplasm] + Melibiose [cytosol] => H+ [cytosol] + Melibiose [periplasm]
   Genes: sotB

11. M xylene  transport out via proton antiport  cytosolexternal
   H+ [periplasm] + M-Xylene [cytosol] => H+ [cytosol] + M-Xylene [extracellular space]
   Genes: (ttgA and ttgB and ttgC) or (mlaF and mlaE and mlaD)

12. M xylene transport out via proton antiport  periplasmexternal
   H+ [periplasm] + M-Xylene [periplasm] => H+ [cytosol] + M-Xylene [extracellular space]
   Genes: (ttgA and ttgB and ttgC) or (mlaF and mlaE and mlaD)

13. O xylene transport out via proton antiport  cytosolexternal
   H+ [periplasm] + O methyltoluene [cytosol] => H+ [cytosol] + O methyltoluene [extracellular space]
   Genes: (ttgA and ttgB and ttgC) or (mlaF and mlaE and mlaD)

14. O xylene transport out via proton antiport  periplasmexternal
   H+ [periplasm] + O methyltoluene [periplasm] => H+ [cytosol] + O methyltoluene [extracellular space]
   Genes: (ttgA and ttgB and ttgC) or (mlaF and mlaE and mlaD)

15. Phenylethanol extrusiont via ABC system
   ATP [cytosol] + H2O [cytosol] + Phenylethyl alcohol [cytosol] => ADP [cytosol] + H+ [cytosol] + Phenylethyl alcohol [extracellular space] + Phosphate [cytosol]
   Genes: PP_2669 and PP_2668 and PP_2667

16. P xylene  transport out via proton antiport  cytosolexternal
   H+ [periplasm] + P-methyltoluene [cytosol] => H+ [cytosol] + P-methyltoluene [extracellular space]
   Genes: (ttgA and ttgB and ttgC) or (mlaF and mlaE and mlaD)

17. P xylene transport out via proton antiport  periplasmexternal
   H+ [periplasm] + P-methyltoluene [periplasm] => H+ [cytosol] + P-methyltoluene [extracellular space]
   Genes: (ttgA and ttgB and ttgC) or (mlaF and mlaE and mlaD)

18. Toluene  transport out via proton antiport  cytosolexternal
   H+ [periplasm] + Toluene [cytosol] => H+ [cytosol] + Toluene [extracellular space]
   Genes: (ttgA and ttgB and ttgC) or (mlaF and mlaE and mlaD)

19. Toluene  transport out via proton antiport  cytosolperiplasm
   H+ [periplasm] + Toluene [cytosol] => H+ [cytosol] + Toluene [periplasm]
   Genes: PP_3588

20. Toluene transport out via proton antiport  periplasmexternal
   H+ [periplasm] + Toluene [periplasm] => H+ [cytosol] + Toluene [extracellular space]
   Genes: (ttgA and ttgB and ttgC) or (mlaF and mlaE and mlaD)

21. Tetracycline transport via TtgABC  system
   H+ [periplasm] + Tetracycline [cytosol] => H+ [cytosol] + Tetracycline [extracellular space]
   Genes: (ttgA and ttgB and ttgC) or (mlaF and mlaE and mlaD)

22. Tetracycline Efflux  MSF
   H+ [periplasm] + Tetracycline [cytosol] => H+ [cytosol] + Tetracycline [periplasm]
   Genes: PP_3588

23. Tetracycline transport via TolC system
   H+ [periplasm] + Tetracycline [periplasm] => H+ [cytosol] + Tetracycline [extracellular space]
   Genes: (ttgA and ttgB and ttgC) or (mlaF and mlaE and mlaD)

24. Chloramphenicol extrusion
   Chloramphenicol [cytosol] + H+ [periplasm] => Chloramphenicol [extracellular space] + H+ [cytosol]
   Genes: (ttgA and ttgB and ttgC) or (mlaF and mlaE and mlaD)

25. Chloramphenicol extrusion via ABC system
   ATP [cytosol] + Chloramphenicol [cytosol] + H2O [cytosol] => ADP [cytosol] + Chloramphenicol [extracellular space] + H+ [cytosol] + Phosphate [cytosol]
   Genes: PP_2669 and PP_2668 and PP_2667

26. Chloramphenicol transport via TolC system
   Chloramphenicol [periplasm] + H+ [periplasm] => Chloramphenicol [extracellular space] + H+ [cytosol]
   Genes: (ttgA and ttgB and ttgC) or (mlaF and mlaE and mlaD)

Genes: ttgA, ttgB, ttgC, mlaF, mlaE, mlaD, sotB, PP_3425, mexF, oprN, PP_3658, PP_2647, PP_3561, PP_0926, PP_2669, PP_2668, PP_2667, PP_3588

Subsystem: Transport, solvent extrusion